# tyrosine-protein phosphatase non-receptor type 11
KEGG ortholog K07293
Symbol: PTPN11, SHP2
EC: 3.1.3.48

Pathways
MAPK signaling pathway - fly (map04013)
Ras signaling pathway (map04014)
Phospholipase D signaling pathway (map04072)
Efferocytosis (map04148)
Axon guidance (map04360)
IgSF CAM signaling (map04517)
C-type lectin receptor signaling pathway (map04625)
JAK-STAT signaling pathway (map04630)
Natural killer cell mediated cytotoxicity (map04650)
T cell receptor signaling pathway (map04660)
Leukocyte transendothelial migration (map04670)
Neurotrophin signaling pathway (map04722)
Adipocytokine signaling pathway (map04920)
Insulin resistance (map04931)
Epithelial cell signaling in Helicobacter pylori infection (map05120)
Pathogenic Escherichia coli infection (map05130)
Herpes simplex virus 1 infection (map05168)
Proteoglycans in cancer (map05205)
Chemical carcinogenesis - reactive oxygen species (map05208)
Renal cell carcinoma (map05211)
Chronic myeloid leukemia (map05220)
PD-L1 expression and PD-1 checkpoint pathway in cancer (map05235)

Diseases
Noonan syndrome and related disorders (H00523)
Metachondromatosis (H01018)
Noonan syndrome (H01738)
Leopard syndrome (H01984)
Myelodysplastic/myeloproliferative neoplasms (H02410)
Juvenile myelomonocytic leukemia (H02541)

Functional classification
KEGG Orthology (KO) > Brite Hierarchies > Protein families: metabolism > Protein phosphatases and associated proteins
Enzymes > 3. Hydrolases > 3.1  Acting on ester bonds > 3.1.3  Phosphoric-monoester hydrolases > 3.1.3.48  protein-tyrosine-phosphatase
Protein phosphatases and associated proteins > Protein tyrosine phosphatases (PTPs) > Class I PTPs (Classical) > Non-receptor PTPs

Genes in model organisms
Homo sapiens (human): PTPN11
Mus musculus (house mouse): Ptpn11
Drosophila melanogaster (fruit fly): csw
Caenorhabditis elegans (nematode): ptp-2
Rattus norvegicus (rat): Ptpn11
Danio rerio (zebrafish): ptpn11a, ptpn11b

Cross-references
GO: 0004726

References
Jakob S et al. Nuclear protein tyrosine phosphatase Shp-2 is one important negative regulator of nuclear export of telomerase reverse transcriptase. J Biol Chem 283:33155-61 (2008) doi:10.1074/jbc.M805138200
Lee HH and Chang ZF. Regulation of RhoA-dependent ROCKII activation by Shp2. J Cell Biol 181:999-1012 (2008) doi:10.1083/jcb.200710187
Adachi M et al. Molecular cloning of a novel protein-tyrosine phosphatase SH-PTP3 with sequence similarity to the src-homology region 2. FEBS Lett 314:335-9 (1992) PMID:1281790
